MNXR167153: phospholipase A2

Reaction: a 1-O-alkyl-2-acyl-sn-glycero-3-phosphocholine (MNXM1105953) + H2O (WATER) = a fatty acid (MNXM1371144) + a 1-O-alkyl-sn-glycero-3-phosphocholine (MNXM727572)
Not balanced or not checked.
EC numbers: 3.1.1.4 (phospholipase A2)

The same reaction in each source database:
- Rhea 36231: a 1-O-alkyl-2-acyl-sn-glycero-3-phosphocholine + H2O = a 1-O-alkyl-sn-glycero-3-phosphocholine + a fatty acid + H(+)
